LDHB: innate immunity interactions
Curated in InnateDB. Organism: Homo sapiens.

- RNF2 (RING1B) physically associates with LDHB (physical association). anti bait coimmunoprecipitation, epithelial cell, prostate gland, PMID 24457600